L-arginine biosynthesis I (via L-ornithine)

Organisms with evidence: Aegilops tauschii, Triticum urartu, Arabidopsis thaliana
Source: PlantCyc 17.0

Steps:
1. 2 ATP + L-glutamine + hydrogen carbonate + H2O => L-glutamate + carbamoyl phosphate + 2 ADP + phosphate + 2 H+ (EC 6.3.5.5; CARBPSYN-RXN)
   no enzyme is linked to this step in the database
[L-ornithine biosynthesis I]
2. acetyl-CoA + L-glutamate => N-acetyl-L-glutamate + coenzyme A + H+ (EC 2.3.1.1; N-ACETYLTRANSFER-RXN)
   no enzyme is linked to this step in the database
3. N-acetyl-L-glutamate + ATP <=> N-acetylglutamyl-phosphate + ADP (EC 2.7.2.8; ACETYLGLUTKIN-RXN)
   enzyme: acetylglutamate kinase [Arabidopsis thaliana], encoded by AT3G57560
4. H+ + N-acetylglutamyl-phosphate + NADPH <=> N-acetyl-L-glutamate 5-semialdehyde + NADP+ + phosphate (EC 1.2.1.38; N-ACETYLGLUTPREDUCT-RXN)
   no enzyme is linked to this step in the database
5. L-glutamate + N-acetyl-L-glutamate 5-semialdehyde <=> N-acetyl-L-ornithine + 2-oxoglutarate (EC 2.6.1.11; ACETYLORNTRANSAM-RXN)
   enzyme: Acetylornithine aminotransferase, chloroplastic/mitochondrial, encoded by AT1G80600
6. N-acetyl-L-ornithine + H2O => L-ornithine + acetate (EC 3.5.1.16; ACETYLORNDEACET-RXN)
   no enzyme is linked to this step in the database
7. L-ornithine + carbamoyl phosphate <=> H+ + L-citrulline + phosphate (EC 2.1.3.3; ORNCARBAMTRANSFER-RXN)
   enzyme: ornithine carbamoyltransferase [Arabidopsis thaliana], gene not recorded; located in mitochondrion
   enzyme: ornithine carbamoyltransferase [Arabidopsis thaliana], encoded by OTC (AT1G75330); evidence: PMID 10561504. Note: The cDNA encoding for ornithine carbamoyltransferase (OTC) has been identified from a T-DNA-tagged mutant. This mutant is sensitive to ornithine which accumulates due to a partial loss of function of the mutant allele of the OTC gene. The OTC gene overlaps with another, unrelated gene (AUL1), one of the rare cases of gene convergence observed in Arabidopsis thaliana.
   follows step 1
8. L-aspartate + L-citrulline + ATP => H+ + L-arginino-succinate + pyrophosphate + AMP (EC 6.3.4.5; ARGSUCCINSYN-RXN)
   no enzyme is linked to this step in the database
9. L-arginino-succinate <=> L-arginine + fumarate (EC 4.3.2.1; ARGSUCCINLYA-RXN)
   enzyme: argininosuccinate lyase [Arabidopsis thaliana], gene not recorded; evidence: PMID 17651442. Note: The enzymatic activity reversibly converting argininosuccinate to arginine and fumarate, i.e. argininosuccinate lyase (EC 4.3.2.1) has been identified and partially purified from leaves of Arabidopsis thaliana. It has been established that the enzyme is dependent on fumarate and that the forward reaction is favored forming arginine and fumarate.

Genes (3): AT3G57560, AT1G80600, OTC

Identifier: ARGSYN-PWY
Pathway class: L-arginine Biosynthesis
Sub-pathways: L-ornithine biosynthesis I
References: PMID 16122935

Summary:
In bacteria, fungi and plants, arginine is synthesized from ornithine. Ornithine can be formed either from the liner pathway (depicted here), or from the cyclic pathway (arginine biosynthesis II (acetyl cycle)). In the linear pathway, acetylornithine deacetylase (NAOD) is required for releasing ornithine from acetylornithine. NAOD activity has not been reported in plants. In the cyclic pathway, acetylornithine:N-acetylglutamate actyltransferase is required for releasing ornithine from acetylornithine. Arabidopsis homologs have been identified for catalyzing each of the steps in arginine biosynthesis. Yet, none has been demonstrated with enzyme activity experimentally.
